NR2F1 (nuclear receptor subfamily 2 group F member 1)
Homo sapiens, TRRUST v2

Content: regulatory links found by sentence-based text mining and checked by hand

Repressed targets (5):
- MTTP (microsomal triglyceride transfer protein): PMID 22357705
- LHCGR (luteinizing hormone/choriogonadotropin receptor): PMID 11682620
- SERPINC1 (serpin family C member 1): PMID 8910619
- DR1 (down-regulator of transcription 1): PMID 22357705
- CYP17A1 (cytochrome P450 family 17 subfamily A member 1): PMID 11592817

Targets, direction not stated (4):
- APOB (apolipoprotein B): PMID 1639815
- APOA2 (apolipoprotein A2): PMID 1639815
- APOC3 (apolipoprotein C3): PMID 1639815
- CYP19A1 (cytochrome P450 family 19 subfamily A member 1): PMID 11973645
